# Blocked DNA-binding transcriptional repressor (DNA-binding transcriptional repressor, lacI, UniProt A0A0D6JYC8)

Organism: not recorded
Cofactors: α-Lactose

## Reactions it takes part in
α-Lactose + DNA-binding transcriptional repressor => Blocked DNA-binding transcriptional repressor